Reactions and enzymes of one metabolic pathway
1. primary fluorescent chlorophyll catabolite + 2 oxidized ferredoxin [iron-sulfur] cluster = red chlorophyll catabolite + 2 reduced ferredoxin [iron-sulfur] cluster + 2 H+
   enzyme: red chlorophyll catabolite reductase (EC 1.3.7.12) [Arabidopsis thaliana RCCR]
   note: natural substrates, generic, protein
   ids: KEGG R09032; MetaCyc RXN-7741; BRENDA BR48852
2. pheophorbide a + 2 reduced ferredoxin [iron-sulfur] cluster + 2 H+ + O2 = epoxypheophorbide a + 2 oxidized ferredoxin [iron-sulfur] cluster + H2O
   enzyme: pheophorbide a oxygenase (EC 1.14.15.17) [Arabidopsis thaliana PAO]; no enzyme assigned
   note: natural substrates, generic, protein
   ids: MetaCyc RXN-17252; BRENDA BR51568
3. chlorophyll a + 2 H+ = pheophytin a + Mg2+
   enzyme: magnesium dechelatase (EC 4.99.1.10) [Arabidopsis thaliana SGR1, SGR2, SGRL]
   note: Dechelation of Mg2+ in chlorophyll a to form pheophytin a has been observed in parsley leaves |CITS [16593821]|, olives |CITS [MinguezMosquera]|, and cabbage in coleslaw |CITS [Heaton96]|.  Dephytolization to form pheophorbide a was observed in coleslaw cabbage, but not in olives or parsley.; natural substrates
   ids: KEGG R08584; MetaCyc RXN-8378; BRENDA BR52076
4. epoxypheophorbide a + H2O = red chlorophyll catabolite
   enzyme:  (EC SPONTANEOUS); pheophorbide a oxygenase (EC 1.14.15.17) [Arabidopsis thaliana PAO]
   note: natural substrates
   ids: MetaCyc RXN-17253; BRENDA BR51569
5. pheophytin a + H2O = phytol + pheophorbide
   enzyme: chlorophyllase (EC 3.1.1.14) [Arabidopsis thaliana CLH1, CLH2]
   note: natural substrates
   ids: MetaCyc RXN-8357; BRENDA BS363955
Gene names in square brackets are Swiss-Prot proteins with that EC number.

Pathway: chlorophyll a degradation II (MetaCyc pathway; reactions matched in BKMS-react)